1,3-di-(9Z-octadecenoyl)-glycerol (cpd40629) in ModelSEED biochemistry

formula C39H72O5, charge 0; SMILES CCCCCCCC/C=C\CCCCCCCC(=O)OCC(O)COC(=O)CCCCCCC/C=C\CCCCCCCC; InChIKey DRAWQKGUORNASA-CLFAGFIQSA-N

Synonyms: 1,3-Diolein; 2-Hydroxy-1,3-propanediyl dioleate; 2-hydroxypropane-1,3-diyl (9Z,9'Z)bis-octadec-9-enoate; DAG(18:1/0:0/18:1); DAG(18:1omega9/0:0/18:1omega9); DAG(36:2); DG(18:1(omega-9)/0:0/18:1(omega-9)); DG(18:1/0:0/18:1)

ChEBI 75735

Formed in:
- H2O + Glycerol trioleate => H+ + Oleate + 1,3-di-(9Z-octadecenoyl)-glycerol (rxn50800)
- H2O + 1,3-di-(9Z)-octadecenoyl-2-hexadecanoylglycerol => H+ + Palmitate + 1,3-di-(9Z-octadecenoyl)-glycerol (rxn50808)
- 1-Oleylglycerol + 1,2-(9Z-octadecenoyl)-sn-glycero-3-phosphocholine <=> 1,3-di-(9Z-octadecenoyl)-glycerol + (9Z-octadecenoyl)-sn-glycero-3-phosphocholine (rxn50865)
- 1,2-(9Z-octadecenoyl)-sn-glycero-3-phosphocholine + 3-(9Z-octadecenoyl)-sn-glycerol <=> 1,3-di-(9Z-octadecenoyl)-glycerol + (9Z-octadecenoyl)-sn-glycero-3-phosphocholine (rxn50866)
Consumed in:
- 1-(9Z-octadecenoyl)-glycerol + 1,3-di-(9Z-octadecenoyl)-glycerol <=> Glycerol + Glycerol trioleate (rxn50794)
- Oleoyl-CoA + 1,3-di-(9Z-octadecenoyl)-glycerol <=> CoA + Glycerol trioleate (rxn50812)
- H2O + 1,3-di-(9Z-octadecenoyl)-glycerol => H+ + Oleate + 1-Oleylglycerol (rxn50839)
- H2O + 1,3-di-(9Z-octadecenoyl)-glycerol => H+ + Oleate + 3-(9Z-octadecenoyl)-sn-glycerol (rxn50847)
- H2O + 1,3-di-(9Z-octadecenoyl)-glycerol <=> H+ + Oleate + (9Z-octadecenoyl)-glycerol (rxn51092)